COP9 (CSN COP9 Signalosome)
Signalling relations curated in SPIKE. Organism: Homo sapiens.
eight subunits composing COP9 signalosome, a highly conserved protein complex that functions as an important regulator in multiple signaling pathways

- Complex with members: COPS3, COPS4, COPS5, COPS6, COPS7A, COPS7B, COPS2, GPS1
- Downstream: COP9 activates (+) the regulation of SCF by USP15 by physical interaction, acting on USP15 [Wei 2008, PMID 18926707]
- Downstream: COP9 activates (+) the regulation of RBX1 by USP15 by physical interaction, acting on USP15 [Wei 2008, PMID 18926707]
- Downstream: COP9 inhibits (-) CUL1 by deneddylation [Lyapina 2001, PMID 11337588]
- Downstream: COP9 inhibits (-) CDKN1A. COP9 inactivates the oncosuppressor protein p27Kip1, by exporting it from the nucleus, and promotes ubiquitin-dependent degradation of p53. [Richardson 2005, PMID 16380502]
- Downstream: COP9 inhibits (-) DDB1-2-CUL4A by deubiqitination, acting on DDB1 [Groisman 2003, PMID 12732143]
- Downstream: COP9 inhibits (-) CSA by deubiqitination, acting on ERCC8 [Groisman 2003, PMID 12732143]
- Interacts with: USP15 (IP) [PMID 18926707]